Protein: CDC37 (cell division cycle 37, HSP90 cochaperone)
Species: Homo sapiens
Database: PhosphoSitePlus regulatory sites
Protein type: Chaperone
UniProt: Q16543

Modified sites with a known effect (5):
- Y4 phosphorylation: ____MVDySVWDHIE | domain CDC37_N | function: molecular association, regulation | PMID 22727666
- S13 phosphorylation: VWDHIEVsDDEDETH | domain CDC37_N | function: molecular association, regulation | protein binding: HSP90A (induced); HRI (induced) | note: S13 phosphorylation does not impact recognition or affnity for BRAF. S13  affects chaperone cycle at a stage later than Cdc37 recognition. | PMID 12930845; 27105117
- S97 phosphorylation: QLRKEERsWEQKLEE | domain CDC37_N | function: protein stabilization; molecular association, regulation | protein binding: HSP90A (induced) | note: inhibits ubiquitination and degradation of AXL | PMID 30068645
- Y298 phosphorylation: GLDPVEVyESLPEEL | domain CDC37_C | function: molecular association, regulation | protein binding: CDK4 (disrupted); RAF1 (disrupted) | PMID 22727666
- S339 phosphorylation: HMQRCIDsGLWVPNS | domain CDC37_C | function: molecular association, regulation | protein binding: CDK4 (disrupted); AurB (disrupted); Src (disrupted) | PMID 28073914
